Olfr498 (MGI:MGI:3030332)
GO-CAM causal activity model. Organism: Mus musculus.

Annotated activities:
- Or5p73 acts causally upstream of or within G protein-coupled receptor signaling pathway [sequence alignment: PMID 14611657]
- Or5p73 acts causally upstream of or within sensory perception of smell [sequence alignment: PMID 14611657]
- Or5p73 has olfactory receptor activity [sequence alignment: PMID 14611657]
Other statements:
- Or5p73 (located in membrane) [sequence alignment: PMID 14611657]